manganese chloride (part 8 of 21)
Homo sapiens, Comparative Toxicogenomics Database, MeSH C025340

- [[sodium arsenite results in increased abundance of Arsenic] co-treated with [manganese chloride results in increased abundance of Manganese]] results in decreased expression of GULP1 mRNA (PMID 39836092)
- [[sodium arsenite results in increased abundance of Arsenic] co-treated with [manganese chloride results in increased abundance of Manganese]] results in decreased expression of GUSBP2 mRNA (PMID 39836092)
- [[sodium arsenite results in increased abundance of Arsenic] co-treated with [manganese chloride results in increased abundance of Manganese]] results in decreased expression of GXYLT2 mRNA (PMID 39836092)
- [[sodium arsenite results in increased abundance of Arsenic] co-treated with [manganese chloride results in increased abundance of Manganese]] results in decreased expression of GYG2 mRNA (PMID 39836092)
- [manganese chloride results in increased abundance of Manganese] which results in decreased expression of GYPC mRNA (PMID 39836092)
- [manganese chloride results in increased abundance of Manganese] which results in increased expression of GYS1 mRNA (PMID 39836092)
- [[sodium arsenite results in increased abundance of Arsenic] co-treated with [manganese chloride results in increased abundance of Manganese]] results in increased expression of GYS1 mRNA (PMID 39836092)
- [[sodium arsenite results in increased abundance of Arsenic] co-treated with [manganese chloride results in increased abundance of Manganese]] results in decreased expression of GZMB mRNA (PMID 39836092)
- [[sodium arsenite results in increased abundance of Arsenic] co-treated with [manganese chloride results in increased abundance of Manganese]] results in decreased expression of H1-0 mRNA (PMID 39836092)
- [[sodium arsenite results in increased abundance of Arsenic] co-treated with [manganese chloride results in increased abundance of Manganese]] results in decreased expression of H1-6 mRNA (PMID 39836092)
- [[sodium arsenite results in increased abundance of Arsenic] co-treated with [manganese chloride results in increased abundance of Manganese]] results in decreased expression of H2AC12 mRNA (PMID 39836092)
- [[sodium arsenite results in increased abundance of Arsenic] co-treated with [manganese chloride results in increased abundance of Manganese]] results in decreased expression of H2AC4 mRNA (PMID 39836092)
- [manganese chloride results in increased abundance of Manganese] which results in increased expression of H2AJ mRNA (PMID 39836092)
- [[sodium arsenite results in increased abundance of Arsenic] co-treated with [manganese chloride results in increased abundance of Manganese]] results in decreased expression of H2BC17 mRNA (PMID 39836092)
- [manganese chloride results in increased abundance of Manganese] which results in increased expression of H3-5 mRNA (PMID 39836092)
- [[sodium arsenite results in increased abundance of Arsenic] co-treated with [manganese chloride results in increased abundance of Manganese]] results in increased expression of H3-5 mRNA (PMID 39836092)
- [[sodium arsenite results in increased abundance of Arsenic] co-treated with [manganese chloride results in increased abundance of Manganese]] results in increased expression of H3C8 mRNA (PMID 39836092)
- [[sodium arsenite results in increased abundance of Arsenic] co-treated with [manganese chloride results in increased abundance of Manganese]] results in decreased expression of H4C1 mRNA (PMID 39836092)
- [[sodium arsenite results in increased abundance of Arsenic] co-treated with [manganese chloride results in increased abundance of Manganese]] results in decreased expression of H6PD mRNA (PMID 39836092)
- [[sodium arsenite results in increased abundance of Arsenic] co-treated with [manganese chloride results in increased abundance of Manganese]] results in increased expression of HAP1 mRNA (PMID 39836092)
- [manganese chloride results in increased abundance of Manganese] which results in increased expression of HARS2 mRNA (PMID 39836092)
- [manganese chloride results in increased abundance of Manganese] which results in increased expression of HAUS1 mRNA (PMID 39836092)
- [manganese chloride results in increased abundance of Manganese] which results in decreased expression of HAX1 mRNA (PMID 39836092)
- [[sodium arsenite results in increased abundance of Arsenic] co-treated with [manganese chloride results in increased abundance of Manganese]] results in increased expression of HBEGF mRNA (PMID 39836092)
- [[sodium arsenite results in increased abundance of Arsenic] co-treated with [manganese chloride results in increased abundance of Manganese]] results in decreased expression of HBP1 mRNA (PMID 39836092)
- [[sodium arsenite results in increased abundance of Arsenic] co-treated with [manganese chloride results in increased abundance of Manganese]] results in increased expression of HCN2 mRNA (PMID 39836092)
- Hesperidin inhibits the reaction [[manganese chloride results in increased abundance of Manganese] promotes the reaction [YY1 protein binds to HDAC1 protein]] (PMID 34800614)
- [manganese chloride results in increased abundance of Manganese] promotes the reaction [YY1 protein binds to HDAC1 protein] (PMID 34800614)
- [manganese chloride results in increased abundance of Manganese] promotes the reaction [YY1 protein binds to HDAC3 protein] (PMID 34800614)
- silmitasertib inhibits the reaction [[manganese chloride results in increased abundance of Manganese] promotes the reaction [YY1 protein binds to HDAC3 protein]] (PMID 34800614)
- [manganese chloride results in increased abundance of Manganese] which results in decreased expression of HDAC6 mRNA (PMID 39836092)
- [[sodium arsenite results in increased abundance of Arsenic] co-treated with [manganese chloride results in increased abundance of Manganese]] results in decreased expression of HDAC6 mRNA (PMID 39836092)
- [manganese chloride results in increased abundance of Manganese] which results in decreased expression of HEATR5B mRNA (PMID 39836092)
- [[sodium arsenite results in increased abundance of Arsenic] co-treated with [manganese chloride results in increased abundance of Manganese]] results in decreased expression of HEATR6 mRNA (PMID 39836092)
- [[sodium arsenite results in increased abundance of Arsenic] co-treated with [manganese chloride results in increased abundance of Manganese]] results in decreased expression of HECW2 mRNA (PMID 39836092)
- [[sodium arsenite results in increased abundance of Arsenic] co-treated with [manganese chloride results in increased abundance of Manganese]] results in decreased expression of HEG1 mRNA (PMID 39836092)
- [[sodium arsenite results in increased abundance of Arsenic] co-treated with [manganese chloride results in increased abundance of Manganese]] results in decreased expression of HELLS mRNA (PMID 39836092)
- [manganese chloride results in increased abundance of Manganese] which results in decreased expression of HEMK1 mRNA (PMID 39836092)
- [manganese chloride results in increased abundance of Manganese] which results in decreased expression of HERC2 mRNA (PMID 39836092)
- [[sodium arsenite results in increased abundance of Arsenic] co-treated with [manganese chloride results in increased abundance of Manganese]] results in decreased expression of HERC2 mRNA (PMID 39836092)
- [[sodium arsenite results in increased abundance of Arsenic] co-treated with [manganese chloride results in increased abundance of Manganese]] results in increased expression of HERC3 mRNA (PMID 39836092)
- [[sodium arsenite results in increased abundance of Arsenic] co-treated with [manganese chloride results in increased abundance of Manganese]] results in decreased expression of HES1 mRNA (PMID 39836092)
- [manganese chloride results in increased abundance of Manganese] which results in decreased expression of HEXA mRNA (PMID 39836092)
- [[sodium arsenite results in increased abundance of Arsenic] co-treated with [manganese chloride results in increased abundance of Manganese]] results in decreased expression of HEXA mRNA (PMID 39836092)
- [[sodium arsenite results in increased abundance of Arsenic] co-treated with [manganese chloride results in increased abundance of Manganese]] results in decreased expression of HEXIM1 mRNA (PMID 39836092)
- [[sodium arsenite results in increased abundance of Arsenic] co-treated with [manganese chloride results in increased abundance of Manganese]] results in decreased expression of HGSNAT mRNA (PMID 39836092)
- [[sodium arsenite results in increased abundance of Arsenic] co-treated with [manganese chloride results in increased abundance of Manganese]] results in increased expression of HHEX mRNA (PMID 39836092)
- [[sodium arsenite results in increased abundance of Arsenic] co-treated with [manganese chloride results in increased abundance of Manganese]] results in decreased expression of HHIP mRNA (PMID 39836092)
- [[sodium arsenite results in increased abundance of Arsenic] co-treated with [manganese chloride results in increased abundance of Manganese]] results in decreased expression of HIBADH mRNA (PMID 39836092)
- 2-(2-amino-3-methoxyphenyl)-4H-1-benzopyran-4-one inhibits the reaction [manganese chloride results in increased expression of and results in increased activity of HIF1A protein] (PMID 20152896)
- Ascorbic Acid inhibits the reaction [manganese chloride results in decreased hydroxylation of HIF1A protein] (PMID 19074761)
- Ascorbic Acid inhibits the reaction [manganese chloride results in increased stability of HIF1A protein] (PMID 19074761)
- HIF1A mutant form inhibits the reaction [manganese chloride results in increased secretion of VEGFA protein] (PMID 19263519)
- Iron inhibits the reaction [manganese chloride results in increased expression of HIF1A protein] (PMID 19263519)
- manganese chloride inhibits the reaction [[benzyloxycarbonylleucyl-leucyl-leucine aldehyde co-treated with Ketoglutaric Acids co-treated with Ascorbic Acid co-treated with ferrous chloride] promotes the reaction [VHL protein binds to HIF1A protein]] (PMID 19263519)
- [manganese chloride results in decreased activity of P4HTM protein] which results in decreased degradation of HIF1A protein (PMID 19263519)
- [manganese chloride results in decreased activity of P4HTM protein] which results in decreased hydroxylation of HIF1A protein (PMID 19263519)
- manganese chloride results in increased expression of and results in increased activity of and results in increased stability of HIF1A protein (PMID 20152896)
- pyrazolanthrone inhibits the reaction [manganese chloride results in increased expression of and results in increased activity of and results in increased stability of HIF1A protein] (PMID 20152896)
- SB 203580 inhibits the reaction [manganese chloride results in increased expression of and results in increased activity of and results in increased stability of HIF1A protein] (PMID 20152896)
- SB 203580 inhibits the reaction [manganese chloride results in increased expression of and results in increased activity of HIF1A protein] (PMID 20152896)
- VHL protein affects the reaction [manganese chloride results in increased expression of HIF1A protein] (PMID 19263519)
- [[sodium arsenite results in increased abundance of Arsenic] co-treated with [manganese chloride results in increased abundance of Manganese]] results in decreased expression of HIP1 mRNA (PMID 39836092)
- [[sodium arsenite results in increased abundance of Arsenic] co-treated with [manganese chloride results in increased abundance of Manganese]] results in decreased expression of HIPK1 mRNA (PMID 39836092)
- [manganese chloride results in increased abundance of Manganese] which results in decreased expression of HIPK2 mRNA (PMID 39836092)
- [[sodium arsenite results in increased abundance of Arsenic] co-treated with [manganese chloride results in increased abundance of Manganese]] results in decreased expression of HIVEP1 mRNA (PMID 39836092)
- [manganese chloride results in increased abundance of Manganese] which results in decreased expression of HIVEP2 mRNA (PMID 39836092)
- [[sodium arsenite results in increased abundance of Arsenic] co-treated with [manganese chloride results in increased abundance of Manganese]] results in increased expression of HK2 mRNA (PMID 39836092)
- [[sodium arsenite results in increased abundance of Arsenic] co-treated with [manganese chloride results in increased abundance of Manganese]] results in decreased expression of HLTF mRNA (PMID 39836092)
- [[sodium arsenite results in increased abundance of Arsenic] co-treated with [manganese chloride results in increased abundance of Manganese]] results in decreased expression of HMCES mRNA (PMID 39836092)
- corynoxine B inhibits the reaction [manganese chloride promotes the reaction [HMGB1 protein binds to SNCA protein]] (PMID 30578841)
- manganese chloride promotes the reaction [HMGB1 protein binds to SNCA protein] (PMID 30578841)
- manganese chloride results in increased expression of and affects the localization of HMGB1 protein (PMID 30578841)
- [[sodium arsenite results in increased abundance of Arsenic] co-treated with [manganese chloride results in increased abundance of Manganese]] results in decreased expression of HMGB2 mRNA (PMID 39836092)
- [[sodium arsenite results in increased abundance of Arsenic] co-treated with [manganese chloride results in increased abundance of Manganese]] results in decreased expression of HMGCR mRNA (PMID 39836092)
- [[sodium arsenite results in increased abundance of Arsenic] co-treated with [manganese chloride results in increased abundance of Manganese]] results in decreased expression of HMGCS1 mRNA (PMID 39836092)
- [manganese chloride results in increased abundance of Manganese] which results in decreased expression of HMGXB3 mRNA (PMID 39836092)
- [manganese chloride results in increased abundance of Manganese] which results in increased expression of HMOX1 mRNA (PMID 38503349)
- [[sodium arsenite results in increased abundance of Arsenic] co-treated with [manganese chloride results in increased abundance of Manganese]] results in increased expression of HMOX1 mRNA (PMID 39836092)
- [[sodium arsenite results in increased abundance of Arsenic] co-treated with [manganese chloride results in increased abundance of Manganese]] results in increased expression of HNRNPCL1 mRNA (PMID 39836092)
- [[sodium arsenite results in increased abundance of Arsenic] co-treated with [manganese chloride results in increased abundance of Manganese]] results in increased expression of HOMER1 mRNA (PMID 39836092)
- [[sodium arsenite results in increased abundance of Arsenic] co-treated with [manganese chloride results in increased abundance of Manganese]] results in decreased expression of HOMER2 mRNA (PMID 39836092)
- [manganese chloride results in increased abundance of Manganese] which results in increased expression of HOMEZ mRNA (PMID 39836092)
- [[sodium arsenite results in increased abundance of Arsenic] co-treated with [manganese chloride results in increased abundance of Manganese]] results in decreased expression of HOXA13 mRNA (PMID 39836092)
- [[sodium arsenite results in increased abundance of Arsenic] co-treated with [manganese chloride results in increased abundance of Manganese]] results in decreased expression of HOXA5 mRNA (PMID 39836092)
- [[sodium arsenite results in increased abundance of Arsenic] co-treated with [manganese chloride results in increased abundance of Manganese]] results in decreased expression of HOXD3 mRNA (PMID 39836092)
- [manganese chloride results in increased abundance of Manganese] which results in decreased expression of HPS5 mRNA (PMID 39836092)
- [[sodium arsenite results in increased abundance of Arsenic] co-treated with [manganese chloride results in increased abundance of Manganese]] results in decreased expression of HPS5 mRNA (PMID 39836092)
- [[sodium arsenite results in increased abundance of Arsenic] co-treated with [manganese chloride results in increased abundance of Manganese]] results in increased expression of HS3ST3A1 mRNA (PMID 39836092)
- [[sodium arsenite results in increased abundance of Arsenic] co-treated with [manganese chloride results in increased abundance of Manganese]] results in increased expression of HS3ST3B1 mRNA (PMID 39836092)
- [[sodium arsenite results in increased abundance of Arsenic] co-treated with [manganese chloride results in increased abundance of Manganese]] results in decreased expression of HS6ST1 mRNA (PMID 39836092)
- [manganese chloride results in increased abundance of Manganese] which results in increased expression of HSD17B11 mRNA (PMID 39836092)
- [manganese chloride results in increased abundance of Manganese] which results in increased expression of HSDL2 mRNA (PMID 39836092)
- [[sodium arsenite results in increased abundance of Arsenic] co-treated with [manganese chloride results in increased abundance of Manganese]] results in increased expression of HSF1 mRNA (PMID 39836092)
- [[sodium arsenite results in increased abundance of Arsenic] co-treated with [manganese chloride results in increased abundance of Manganese]] results in increased expression of HSP90AA1 mRNA (PMID 39836092)
- [manganese chloride results in increased abundance of Manganese] which results in increased expression of HSP90B1 mRNA (PMID 39836092)
- [[sodium arsenite results in increased abundance of Arsenic] co-treated with [manganese chloride results in increased abundance of Manganese]] results in increased expression of HSPA13 mRNA (PMID 39836092)
- [[sodium arsenite results in increased abundance of Arsenic] co-treated with [manganese chloride results in increased abundance of Manganese]] results in increased expression of HSPA9 mRNA (PMID 39836092)
- [[sodium arsenite results in increased abundance of Arsenic] co-treated with [manganese chloride results in increased abundance of Manganese]] results in decreased expression of HSPBAP1 mRNA (PMID 39836092)
- [[sodium arsenite results in increased abundance of Arsenic] co-treated with [manganese chloride results in increased abundance of Manganese]] results in increased expression of HSPD1 mRNA (PMID 39836092)
- [manganese chloride results in increased abundance of Manganese] which results in increased expression of HSPE1 mRNA (PMID 39836092)
- [[sodium arsenite results in increased abundance of Arsenic] co-treated with [manganese chloride results in increased abundance of Manganese]] results in increased expression of HSPE1 mRNA (PMID 39836092)
- [[sodium arsenite results in increased abundance of Arsenic] co-treated with [manganese chloride results in increased abundance of Manganese]] results in decreased expression of HSPG2 mRNA (PMID 39836092)
- [[sodium arsenite results in increased abundance of Arsenic] co-treated with [manganese chloride results in increased abundance of Manganese]] results in increased expression of HSPH1 mRNA (PMID 39836092)
- [[sodium arsenite results in increased abundance of Arsenic] co-treated with [manganese chloride results in increased abundance of Manganese]] results in decreased expression of HTR1D mRNA (PMID 39836092)
- [manganese chloride results in increased abundance of Manganese] which results in decreased expression of HTT mRNA (PMID 39836092)
- [manganese chloride results in increased abundance of Manganese] which results in decreased expression of HUWE1 mRNA (PMID 39836092)
- [manganese chloride results in increased abundance of Manganese] which results in increased expression of HYCC1 mRNA (PMID 39836092)
- [[sodium arsenite results in increased abundance of Arsenic] co-treated with [manganese chloride results in increased abundance of Manganese]] results in increased expression of HYI mRNA (PMID 39836092)
- [[sodium arsenite results in increased abundance of Arsenic] co-treated with [manganese chloride results in increased abundance of Manganese]] results in increased expression of HYPK mRNA (PMID 39836092)
- [manganese chloride results in increased abundance of Manganese] which results in decreased expression of ICA1L mRNA (PMID 39836092)
- [[sodium arsenite results in increased abundance of Arsenic] co-treated with [manganese chloride results in increased abundance of Manganese]] results in decreased expression of ICA1L mRNA (PMID 39836092)
- manganese chloride inhibits the reaction [Glucose results in increased expression of ICAM1 protein] (PMID 23329836)
- [manganese chloride results in increased abundance of Manganese] which results in increased expression of ICAM1 mRNA (PMID 39836092)
- [[sodium arsenite results in increased abundance of Arsenic] co-treated with [manganese chloride results in increased abundance of Manganese]] results in increased expression of ICAM1 mRNA (PMID 39836092)
- [[sodium arsenite results in increased abundance of Arsenic] co-treated with [manganese chloride results in increased abundance of Manganese]] results in decreased expression of ICE2 mRNA (PMID 39836092)
- [[sodium arsenite results in increased abundance of Arsenic] co-treated with [manganese chloride results in increased abundance of Manganese]] results in decreased expression of ID1 mRNA (PMID 39836092)
- [[sodium arsenite results in increased abundance of Arsenic] co-treated with [manganese chloride results in increased abundance of Manganese]] results in decreased expression of ID2 mRNA (PMID 39836092)
- [[sodium arsenite results in increased abundance of Arsenic] co-treated with [manganese chloride results in increased abundance of Manganese]] results in decreased expression of IDH1 mRNA (PMID 39836092)
- [[sodium arsenite results in increased abundance of Arsenic] co-treated with [manganese chloride results in increased abundance of Manganese]] results in increased expression of IDH3A mRNA (PMID 39836092)
- [[sodium arsenite results in increased abundance of Arsenic] co-treated with [manganese chloride results in increased abundance of Manganese]] results in decreased expression of IDI1 mRNA (PMID 39836092)
- [manganese chloride results in increased abundance of Manganese] which results in increased expression of IER5 mRNA (PMID 39836092)
- [manganese chloride results in increased abundance of Manganese] which results in increased expression of IFI16 mRNA (PMID 39836092)
- [[sodium arsenite results in increased abundance of Arsenic] co-treated with [manganese chloride results in increased abundance of Manganese]] results in increased expression of IFNLR1 mRNA (PMID 39836092)
- [[sodium arsenite results in increased abundance of Arsenic] co-treated with [manganese chloride results in increased abundance of Manganese]] results in increased expression of IFRD1 mRNA (PMID 39836092)
- [[sodium arsenite results in increased abundance of Arsenic] co-treated with [manganese chloride results in increased abundance of Manganese]] results in decreased expression of IFT122 mRNA (PMID 39836092)
- [[sodium arsenite results in increased abundance of Arsenic] co-treated with [manganese chloride results in increased abundance of Manganese]] results in decreased expression of IFT172 mRNA (PMID 39836092)
- [manganese chloride results in increased abundance of Manganese] which results in increased expression of IFT25 mRNA (PMID 39836092)
- [manganese chloride results in increased abundance of Manganese] which results in decreased expression of IFT46 mRNA (PMID 39836092)
- [manganese chloride results in increased abundance of Manganese] which results in increased expression of IFT57 mRNA (PMID 39836092)
- [[sodium arsenite results in increased abundance of Arsenic] co-treated with [manganese chloride results in increased abundance of Manganese]] results in increased expression of IFT57 mRNA (PMID 39836092)
- [manganese chloride results in increased abundance of Manganese] which results in increased expression of IFT81 mRNA (PMID 39836092)
- [[sodium arsenite results in increased abundance of Arsenic] co-treated with [manganese chloride results in increased abundance of Manganese]] results in increased expression of IFTAP mRNA (PMID 39836092)
- [manganese chloride results in increased abundance of Manganese] which results in decreased expression of IGBP1 mRNA (PMID 39836092)
- [[sodium arsenite results in increased abundance of Arsenic] co-treated with [manganese chloride results in increased abundance of Manganese]] results in decreased expression of IGF2 mRNA (PMID 39836092)
- [manganese chloride results in increased abundance of Manganese] which results in decreased expression of IGF2R mRNA (PMID 39836092)
- [[sodium arsenite results in increased abundance of Arsenic] co-treated with [manganese chloride results in increased abundance of Manganese]] results in decreased expression of IGFBP3 mRNA (PMID 39836092)
- [[sodium arsenite results in increased abundance of Arsenic] co-treated with [manganese chloride results in increased abundance of Manganese]] results in decreased expression of IGFBP4 mRNA (PMID 39836092)
- [[sodium arsenite results in increased abundance of Arsenic] co-treated with [manganese chloride results in increased abundance of Manganese]] results in decreased expression of IGFBP5 mRNA (PMID 39836092)
- [[sodium arsenite results in increased abundance of Arsenic] co-treated with [manganese chloride results in increased abundance of Manganese]] results in decreased expression of IGFBP6 mRNA (PMID 39836092)
- Acetylcysteine inhibits the reaction [[manganese chloride results in increased abundance of Manganese] which results in increased phosphorylation of IKBKB protein] (PMID 34310962)
- alpha-Tocopherol inhibits the reaction [[manganese chloride results in increased abundance of Manganese] which results in increased phosphorylation of IKBKB protein] (PMID 34310962)
- IkK-16 compound inhibits the reaction [[manganese chloride results in increased abundance of Manganese] which results in increased phosphorylation of IKBKB protein] (PMID 34310962)
- [manganese chloride results in increased abundance of Manganese] which results in increased phosphorylation of IKBKB protein (PMID 34310962)
- [[sodium arsenite results in increased abundance of Arsenic] co-treated with [manganese chloride results in increased abundance of Manganese]] results in increased expression of IKZF5 mRNA (PMID 39836092)
- [manganese chloride results in increased abundance of Manganese] which results in decreased expression of IL10RB mRNA (PMID 39836092)
- manganese chloride promotes the reaction [SNCA protein results in increased expression of [IL12A protein binds to IL12B protein]] (PMID 28539244)
- [manganese chloride co-treated with SNCA protein] results in increased expression of IL1B mRNA (PMID 28539244)
- [manganese chloride co-treated with SNCA protein] results in increased expression of IL1B protein (PMID 28539244)
- [[sodium arsenite results in increased abundance of Arsenic] co-treated with [manganese chloride results in increased abundance of Manganese]] results in increased expression of IL27RA mRNA (PMID 39836092)
- [[sodium arsenite results in increased abundance of Arsenic] co-treated with [manganese chloride results in increased abundance of Manganese]] results in increased expression of IL32 mRNA (PMID 39836092)
- manganese chloride promotes the reaction [SNCA protein results in increased expression of IL6 mRNA] (PMID 28539244)
- [manganese chloride results in increased abundance of Manganese] which results in increased expression of IL6 mRNA (PMID 39836092)
- [manganese chloride results in increased abundance of Manganese] which results in increased expression of IL7R mRNA (PMID 39836092)
- [[sodium arsenite results in increased abundance of Arsenic] co-treated with [manganese chloride results in increased abundance of Manganese]] results in increased expression of IL7R mRNA (PMID 39836092)
- [manganese chloride results in increased abundance of Manganese] which results in decreased expression of ILF2 mRNA (PMID 39836092)
- [[sodium arsenite results in increased abundance of Arsenic] co-treated with [manganese chloride results in increased abundance of Manganese]] results in decreased expression of ILF2 mRNA (PMID 39836092)
- [manganese chloride results in increased abundance of Manganese] which results in increased expression of IMMP1L mRNA (PMID 39836092)
- [[sodium arsenite results in increased abundance of Arsenic] co-treated with [manganese chloride results in increased abundance of Manganese]] results in increased expression of IMMP1L mRNA (PMID 39836092)
- [manganese chloride results in increased abundance of Manganese] which results in increased expression of IMP3 mRNA (PMID 39836092)
- [[sodium arsenite results in increased abundance of Arsenic] co-treated with [manganese chloride results in increased abundance of Manganese]] results in increased expression of IMP3 mRNA (PMID 39836092)
- [[sodium arsenite results in increased abundance of Arsenic] co-treated with [manganese chloride results in increased abundance of Manganese]] results in increased expression of IMP4 mRNA (PMID 39836092)
- [manganese chloride results in increased abundance of Manganese] which results in increased expression of IMPA1 mRNA (PMID 39836092)
- [[sodium arsenite results in increased abundance of Arsenic] co-treated with [manganese chloride results in increased abundance of Manganese]] results in increased expression of IMPA1 mRNA (PMID 39836092)
- [[sodium arsenite results in increased abundance of Arsenic] co-treated with [manganese chloride results in increased abundance of Manganese]] results in decreased expression of IMPA2 mRNA (PMID 39836092)
- [[sodium arsenite results in increased abundance of Arsenic] co-treated with [manganese chloride results in increased abundance of Manganese]] results in increased expression of IMPACT mRNA (PMID 39836092)
